MNXR202600: reaction in the MetaNetX namespace

Reaction: 1D-myo-inositol 1,4,5-trisphosphate + H2O = 1D-myo-inositol 4,5-bisphosphate + phosphate
Mass and charge balanced.
Compounds:
- 1D-myo-inositol 1,4,5-trisphosphate (MNXM1103971; chebi:203600), C6H9O15P3, charge -6, SMILES O=P([O-])([O-])O[C@@H]1[C@H](O)[C@H](O)[C@@H](OP(=O)([O-])[O-])[C@H](OP(=O)([O-])[O-])[C@H]1O
- H2O (WATER; mnx:WATER), H2O, charge 0, SMILES [H]O[H]
- 1D-myo-inositol 4,5-bisphosphate (MNXM8507; chebi:195540), C6H10O12P2, charge -4, SMILES O=P([O-])([O-])O[C@@H]1[C@@H](O)[C@H](O)[C@H](O)[C@H](O)[C@H]1OP(=O)([O-])[O-]
- phosphate (MNXM9; chebi:43474), HO4P, charge -2, SMILES [H]OP(=O)([O-])[O-]

The same reaction in each source database:
- Rhea 77151: 1D-myo-inositol 1,4,5-trisphosphate + H2O = 1D-myo-inositol 4,5-bisphosphate + phosphate
